Organism: Homo sapiens
Source: CollecTRI2
Regulator class: DNA-binding transcription factor
Content: signed links from curated resources and from text mining of abstracts (ExTRI2); counts in brackets are statements of an increase or a decrease

Activated targets (1):
- COL2A1 (collagen type II alpha 1 chain): ExTRI2; PMID 23717575

Repressed targets (6):
- CDK2 (cyclin dependent kinase 2): ExTRI2; PMID 37123214
- MYOG (myogenin): ExTRI2 (1 up, 1 down); PMID 37047747
- CCND1 (cyclin D1): ExTRI2; PMID 37123214
- CCNE1 (cyclin E1): ExTRI2; PMID 37123214
- AKT1 (AKT serine/threonine kinase 1): ExTRI2; PMID 37123214
- CDK4 (cyclin dependent kinase 4): ExTRI2; PMID 37123214

Regulator: PKNOX2 (PBX/knotted 1 homeobox 2)
